PLEKHA8, pleckstrin homology domain containing, family A (phosphoinositide binding specific) member 8 (Homo sapiens)

Lipid-related gene in the LIPID MAPS Proteome Database (LMP006672). Gene ID 84725. UniProt Q96JA3.

Synonyms: FAPP2
Alternate names: pleckstrin homology domain-containing family A member 8; PH domain-containing family A member 8; phosphoinositol 4-phosphate adapter protein 2; serologically defined breast cancer antigen NY-BR-86; phosphatidylinositol-four-phosphate adapter protein 2
Map Location: 7p21-p11.2
Function: Cargo transport protein that is required for apical transport from the Golgi complex. Transports AQP2 from the trans- Golgi network (TGN) to sites of AQP2 phosphorylation. Mediates the non-vesicular transport of glucosylceramide (GlcCer) from the trans-Golgi network (TGN) to the plasma membrane and plays a pivotal role in the synthesis of complex glycosphingolipids. Binding of both phosphatidylinositol 4-phosphate (PIP) and ARF1 are essential for the GlcCer transfer ability. Also required for primary cilium formation, possibly by being involved in the transport of raft lipids to the apical membrane, and for membrane tubulation. {ECO
Similarity: Contains 1 PH domain. {ECO
Subcellular Location: Cytoplasm. Golgi apparatus, trans-Golgi network membrane. Membrane; Peripheral membrane protein. Note=Mainly localized to the trans-Golgi network (TGN) but also found at the rims of Golgi cisternae. Associates with ARF1 at Golgi apparatus membranes.
Subunit: Homodimer (By similarity). Interacts with ARF1; the interaction together with phosphatidylinositol 4-phosphate binding is required for FAPP2 GlcCer transfer ability. {ECO
Tissue Specificity: Expressed in kidney cell lines.
GO function: ceramide binding (IDA); glycolipid binding (IDA); glycolipid transporter activity (IDA); phosphatidylinositol-4-phosphate binding (IDA)
GO process: ER to Golgi ceramide transport (IDA); lipid transport (IDA); protein transport (IEA)
GO component: membrane (IEA); trans-Golgi network (IDA)
Domains: Glycolipid transfer protein domain; Pleckstrin homology domain; Pleckstrin homology-like domain